Pathway figure: Signalling pathway of cytokine-cytokine receptor interaction signalling pathway
Paper: Network analysis based on TCGA reveals hub genes in colon cancer. Fenzan Wu, et al. Contemp Oncol (Pozn). 2017;21(2):136-144. PMC5611503, F9
Candidate Homo sapiens genes, from OCR of the figure and alias matching: OSM, CCR4, EGF, EGFR, LIFR, AMH, IL2, KIT, LTA, CXCR4, LTBR, LTB, ACTR2, FAS, CD4, LEP, SP3, CCR3, TSLP, IL20, IL24, EPOR, EPO, IL22, EDA, EDAR, GH1, TRO, MPL

Caption: The signalling pathway of cytokine-cytokine receptor interaction signalling pathway. (Red represents the up-regulated genes, while green represents the downregulated genes)
